protein canopy 3/4
KEGG ortholog K22816
Symbol: CNPY3_4

Diseases
- Early infantile epileptic encephalopathy (H00606)

Functional classification
- KEGG Orthology (KO) > Brite Hierarchies > Protein families: genetic information processing > Chaperones and folding catalysts
- Chaperones and folding catalysts > Other chaperones and cochaperones > Others

Genes in model organisms
- Homo sapiens (human): CNPY3, CNPY4
- Mus musculus (house mouse): Cnpy4, Cnpy3
- Drosophila melanogaster (fruit fly): CNPYb
- Caenorhabditis elegans (nematode): C11H1.7
- Rattus norvegicus (rat): Cnpy4, Cnpy3
- Danio rerio (zebrafish): cnpy3, cnpy4

References
- Liu B et al. Folding of Toll-like receptors by the HSP90 paralogue gp96 requires a substrate-specific cochaperone. Nat Commun 1:79 (2010) doi:10.1038/ncomms1070
- Konno K et al. A molecule that is associated with Toll-like receptor 4 and regulates its cell surface expression. Biochem Biophys Res Commun 339:1076-82 (2006) doi:10.1016/j.bbrc.2005.11.123
